USP20 (Homo sapiens): relations recorded in PhosphoSitePlus

USP20 has its phosphorylation controlled by PRKACA [PMID 19276368, 21712546, 23186163, 23312004, 23749302, 24719451 and 3 more].